MNXR181379: alcohol dehydrogenase [NAD(P)+]

Reaction: (1S,6R)-isopiperitenol + NADP(+) = decanal + NADPH
Not balanced or not checked.
Compounds:
- (1S,6R)-isopiperitenol (MNXM2038; chebi:15406), C10H16O, charge 0, SMILES C=C(C)[C@H]1CCC(C)=C[C@@H]1O
- NADP(+) (MNXM5; chebi:58349), C21H25N7O17P3, charge -3, SMILES NC(=O)C1=CC=C[N+]([C@@H]2O[C@H](COP(=O)([O-])OP(=O)([O-])OC[C@H]3O[C@@H](N4C=NC5=C4N=CN=C5N)[C@H](OP(=O)([O-])[O-])[C@@H]3O)[C@@H](O)[C@H]2O)=C1
- decanal (MNXM7260; chebi:31457), C10H20O, charge 0, SMILES CCCCCCCCCC=O
- NADPH (MNXM738702; chebi:57783), C21H26N7O17P3, charge -4, SMILES NC(=O)C1=CN([C@@H]2O[C@H](COP(=O)([O-])OP(=O)([O-])OC[C@H]3O[C@@H](N4C=NC5=C4N=CN=C5N)[C@H](OP(=O)([O-])[O-])[C@@H]3O)[C@@H](O)[C@H]2O)C=CC1
EC numbers: 1.1.1.71 (alcohol dehydrogenase [NAD(P)(+)])

The same reaction in each source database:
- ModelSEED rxn36044 (alcohol dehydrogenase [NAD(P)+]; ALCOHOL-DEHYDROGENASE-NADP+-RXN.c.metaexp.CPD-263_CPD-8490_NADP_NADPH; alcohol dehydrogenase [NAD(P)]; alcohol:NAD(P)+ oxidoreductase; aldehyde reductase (NADPH/NADH); retinal reductase): NADP + 5 H+ + (-)-trans-Isopiperitenol = NADPH + Decanal
